EC 1.4.3.19: glycine oxidase (BRENDA) (part 3 of 3)
Reaction: 2-iminoacetate + H2O = glyoxylate + NH3

Tatsumi, M.; Hoshino, W.; Kodama, Y.; Ueatrongchit, T.; Takahashi, K.; Yamaguchi, H.; Tagami, U.; Miyano, H.; Asano, Y.; Mizukoshi, T. Development of a rapid and simple glycine analysis method using a stable glycine oxidase mutant (2019), Anal. Biochem., 587, 113447 .
Organisms: Bacillus subtilis, Bacillus subtilis 168
Protein: thiO (O31616) [Bacillus subtilis, Bacillus subtilis 168]
Natural substrates and products: glycine + H2O + O2 -> glyoxylate + NH3 + H2O2 [Bacillus subtilis, Bacillus subtilis 168]
KM: 0.047 mM for glycine (pH 8.5, 37°C, mutant enzyme T42A/C245S/L301V) [Bacillus subtilis]; 0.99 mM for glycine (pH 8.5, 37°C, wild-type enzyme) [Bacillus subtilis]
kcat: 0.3 s-1 for glycine (pH 8.5, 37°C, mutant enzyme T42A/C245S/L301V) [Bacillus subtilis]; 1.3 s-1 for glycine (pH 8.5, 37°C, wild-type enzyme) [Bacillus subtilis]
kcat/KM: 1.3 mM-1 s-1 for glycine (pH 8.5, 37°C, wild-type enzyme) [Bacillus subtilis]; 6.4 mM-1 s-1 for glycine (pH 8.5, 37°C, mutant enzyme T42A/C245S/L301V) [Bacillus subtilis]
Variants: L301V (improvement in residual activity after incubation of 60 min at 60°C to 12.9%) [Bacillus subtilis]; T42A (improvement in residual activity after incubation of 60 min at 60°C to 18.7%) [Bacillus subtilis]; T42A/C245S/L301V (improvement in residual activity after incubation of 60 min at 60°C to 74.0%. The mutant enzyme retains most of its enzymatic activity during storage for over a year at 4°C) [Bacillus subtilis]; T42S (improvement in residual activity after incubation of 60 min at 60°C to 31.5%) [Bacillus subtilis]; T42S/C245S/L301V (improvement in residual activity after incubation of 60 min at 60°C to 55.7%) [Bacillus subtilis]
Thermal stability: 60 °C (60 min, residual activity of wild-type is almost absent, activity of C245S mutant is 4.4%) [Bacillus subtilis]
Cloning: expression in Escherichia coli BL21 (DE3) [Bacillus subtilis]
Application: diagnostics (a rapid and simple glycine analysis method is developed using a stable glycine oxidase mutant (T42 A/C245 S/L301V). Glycine analysis is important in research fields such as physiology and healthcare because the concentration of glycine in human plasma has been reported to change with various disorders) [Bacillus subtilis]
Names used: GlyOX [Bacillus subtilis]

Qin, Y.; Wu, G.; Guo, Y.; Ke, D.; Yin, J.; Wang, D.; Fan, X.; Liu, Z.; Ruan, L.; Hu, Y. Engineered glyphosate oxidase coupled to spore-based chemiluminescence system for glyphosate detection (2020), Anal. Chim. Acta, 1133, 39-47 .
Organisms: Bacillus cereus
Substrates and products: glycine + H2O + O2 -> glyoxylate + NH3 + H2O2; glyphosate + H2O + O2 -> ? + H2O2
KM: 0.051 mM for glyphosate (mutant D103Y/D121G/S122P/R238K/K367R/T368R, pH 7, 25°C); 0.061 mM for glyphosate (mutant S122P/H164R/Q346R/E357G/K367R/T368R, pH 7, 25°C); 1.04 mM for glycine (wild-type, pH 7, 25°C); 33.47 mM for glycine (mutant S122P/H164R/Q346R/E357G/K367R/T368R, pH 7, 25°C); 59.94 mM for glycine (mutant D103Y/D121G/S122P/R238K/K367R/T368R, pH 7, 25°C); 84.79 mM for glyphosate (wild-type, pH 7, 25°C)
kcat: 0.095 s-1 for glyphosate (wild-type, pH 7, 25°C); 0.103 s-1 for glycine (mutant D103Y/D121G/S122P/R238K/K367R/T368R, pH 7, 25°C); 0.136 s-1 for glycine (wild-type, pH 7, 25°C); 0.158 s-1 for glycine (mutant S122P/H164R/Q346R/E357G/K367R/T368R, pH 7, 25°C); 0.162 s-1 for glyphosate (mutant D103Y/D121G/S122P/R238K/K367R/T368R, pH 7, 25°C); 0.19 s-1 for glyphosate (mutant S122P/H164R/Q346R/E357G/K367R/T368R, pH 7, 25°C)
Variants: D103Y/D121G/S122P/R238K/K367R/T368R (mutant displays increased activity towards glyphosate with dramatic loss of activity with glycine); S122P/H164R/Q346R/E357G/K367R/T368R (mutant displays increased activity towards glyphosate with dramatic loss of activity with glycine)
Subunits: x * 42000, SDS-PAGE
Cloning: expression in Escherichia coli
Application: analysis (development of a chemiluminescence biosensor for glyphoste detection by coupling the engineered enzyme to a spore-based system for H2O2 detection. The chemiluminescence intensity is linearly proportional to the glyphosate concentration within 0.09-75.00 mg/l)

Mamounis, K.J.; Ma, Z.; Sanchez-Amat, A.; Davidson, V.L. Characterization of PlGoxB, a flavoprotein required for cysteine tryptophylquinone biosynthesis in glycine oxidase from Pseudoalteromonas luteoviolacea (2019), Arch. Biochem. Biophys., 674, 108110 .
Organisms: Pseudoalteromonas luteoviolacea, Pseudoalteromonas luteoviolacea DSM 6061
Protein: A0A161XU12 [Pseudoalteromonas luteoviolacea, Pseudoalteromonas luteoviolacea DSM 6061]
Cofactors: cysteine tryptophylquinone (the modifying flavoprotein PlGoxB is required for the post-translational modifications to form cysteine tryptophylquinone (CTQ) on glycine oxidase) [Pseudoalteromonas luteoviolacea]
Cloning: expression in Escherichia coli [Pseudoalteromonas luteoviolacea]
Names used: PlGoxA [Pseudoalteromonas luteoviolacea]

Seok, J.; Kim, Y.J.; Kim, I.K.; Kim, K.J. Structural basis for stereospecificity to D-amino acid of glycine oxidase from Bacillus cereus ATCC 14579 (2020), Biochem. Biophys. Res. Commun., 533, 824-830 .
Organisms: Bacillus cereus, Bacillus cereus ATCC 14579
Protein: BC_0747 (Q81HQ7) [Bacillus cereus, Bacillus cereus ATCC 14579]
Substrates and products: D-alanine + H2O + O2 -> pyruvate + NH3 + H2O2 [Bacillus cereus, Bacillus cereus ATCC 14579]; D-proline + H2O + O2 -> ? + NH3 + H2O2 [Bacillus cereus, Bacillus cereus ATCC 14579]; glycine + H2O + O2 -> glyoxylate + NH3 + H2O2 [Bacillus cereus, Bacillus cereus ATCC 14579]
Cofactors: FAD [Bacillus cereus]
KM: 8.58 mM for D-proline (pH 8.2, 23°C) [Bacillus cereus]; 9.67 mM for glycine (pH 8.2, 23°C) [Bacillus cereus]; 45.54 mM for D-alanine (pH 8.2, 23°C) [Bacillus cereus]
kcat: 1.4 s-1 for D-alanine (pH 8.2, 23°C) [Bacillus cereus]; 1.69 s-1 for D-proline (pH 8.2, 23°C) [Bacillus cereus]; 2.16 s-1 for glycine (pH 8.2, 23°C) [Bacillus cereus]
Crystal structure: the crystal structure of the enzyme complexed with the FAD cofactor at a 2.36 A resolution reveals how the cofactor binds to the deep pocket of the enzyme [Bacillus cereus]
Names used: BcGO [Bacillus cereus]

Andreo-Vidal, A.; Mamounis, K.J.; Sehanobish, E.; Avalos, D.; Campillo-Brocal, J.C.; Sanchez-Amat, A.; Yukl, E.T.; Davidson, V.L. Structure and enzymatic properties of an unusual cysteine tryptophylquinone-dependent glycine oxidase from Pseudoalteromonas luteoviolacea (2018), Biochemistry, 57, 1155-1165 .
Organisms: Pseudoalteromonas luteoviolacea, Pseudoalteromonas luteoviolacea DSM 6061
Protein: A0A161XU12 [Pseudoalteromonas luteoviolacea, Pseudoalteromonas luteoviolacea DSM 6061]
Natural substrates and products: glycine + H2O + O2 -> glyoxylate + NH3 + H2O2 [Pseudoalteromonas luteoviolacea, Pseudoalteromonas luteoviolacea DSM 6061]
Cofactors: cysteine tryptophylquinone (cysteine tryptophylquinone-dependent enzyme) [Pseudoalteromonas luteoviolacea]
kcat: 6 s-1 for glycine (pH 7.5, 30°C) [Pseudoalteromonas luteoviolacea]
Subunits: homotetramer [Pseudoalteromonas luteoviolacea]
Cloning: expression in Escherichia coli [Pseudoalteromonas luteoviolacea]
Names used: PlGoxA [Pseudoalteromonas luteoviolacea]

Ma, Z.; Davidson, V.L. The Redox properties of a cysteine tryptophylquinone-dependent glycine oxidase are distinct from those of tryptophylquinone-dependent dehydrogenases (2019), Biochemistry, 58, 2243-2249 .
Organisms: Pseudoalteromonas luteoviolacea, Pseudoalteromonas luteoviolacea DSM 6061
Protein: A0A161XU12 [Pseudoalteromonas luteoviolacea, Pseudoalteromonas luteoviolacea DSM 6061]
Cofactors: cysteine tryptophylquinone (cysteine tryptophylquinone (CTQ)-dependent enzyme. The CTQ semiquinone is neutral) [Pseudoalteromonas luteoviolacea]
Cloning: expression in Escherichia coli [Pseudoalteromonas luteoviolacea]
Names used: GoxA [Pseudoalteromonas luteoviolacea]

Hernandez Guijarro, K.; De Geronimo, E.; Erijman, L. Glyphosate biodegradation potential in soil based on glycine oxidase gene (thiO) from Bradyrhizobium (2021), Curr. Microbiol., 78, 1991-2000 .
Organisms: Bradyrhizobium elkanii, Bradyrhizobium jicamae
Function: metabolism (in a soil without previous exposure to herbicides, glycine oxidase gene (thiO) increases over time after glyphosate application with most genotypes belonging to the Bradyrhizobium jicamae and Bradyrhizobium elkanni supergroups. Conversely, in an agricultural soil with more than 10 years of continuous glyphosate application, the abundance of thiO gene decreases and most genotypes belonged to Bradyrhizobium japonicum supergroup. The relationship between the abundance of thiO gene and the GP degraded in soil point to the use of thiO gene as a proxy for glyphosate degradation in soil) [Bradyrhizobium elkanii, Bradyrhizobium jicamae]
Names used: ThiO [Bradyrhizobium elkanii, Bradyrhizobium jicamae]